MNXR169833: reaction in the MetaNetX namespace

Reaction: 5'-deoxyadenosine + H(+) + a 7(1),7(1)-dihydroxybacteriochlorophyllide c + L-methionine = S-adenosyl-L-methionine + a 7(1)-hydroxybacteriochlorophyllide c + H2O
Mass and charge balanced.
Compounds:
- 5'-deoxyadenosine (MNXM1103313; chebi:17319), C10H13N5O3, charge 0, SMILES C[C@H]1O[C@@H](N2C=NC3=C2N=CN=C3N)[C@H](O)[C@@H]1O
- H(+) (MNXM1; mnx:PROTON), H, charge 1, SMILES [H+]
- a 7(1),7(1)-dihydroxybacteriochlorophyllide c (MNXM490895; chebi:136513), C32H29MgN4O6*2, charge -1, SMILES [*]CC1=C(C(O)O)C2=[N+]3C1=CC1=C([*])C4=C5C(=C6[C@@H](CCC(=O)[O-])[C@H](C)C7=[N+]6[Mg-2]3(N3C(=C2)C(C(C)O)=C(C)C3=C7C)N15)CC4=O
- L-methionine (MNXM738804; chebi:57844), C5H11NO2S, charge 0, SMILES CSCC[C@H]([NH3+])C(=O)[O-]
- S-adenosyl-L-methionine (MNXM1363767; chebi:59789), C15H23N6O5S, charge 1, SMILES C[S+](CC[C@H]([NH3+])C(=O)[O-])C[C@H]1O[C@@H](N2C=NC3=C2N=CN=C3N)[C@H](O)[C@@H]1O
- a 7(1)-hydroxybacteriochlorophyllide c (MNXM162813; chebi:90969), C32H29MgN4O5*2, charge -1, SMILES [*]CC1=C(CO)C2=[N+]3C1=CC1=C([*])C4=C5C(=C6[C@@H](CCC(=O)[O-])[C@H](C)C7=[N+]6[Mg-2]3(N3C(=C2)C(C(C)O)=C(C)C3=C7C)N15)CC4=O
- H2O (WATER; mnx:WATER), H2O, charge 0, SMILES [H]O[H]

The same reaction in each source database:
- Rhea 52256: a 7(1)-hydroxybacteriochlorophyllide c + S-adenosyl-L-methionine + H2O = a 7(1),7(1)-dihydroxybacteriochlorophyllide c + 5'-deoxyadenosine + L-methionine + H(+)
